LexA regulon
Edwardsiella tarda EIB202, RegPrecise 3

Biological process: SOS response
Effector: DNA damage
Regulator family: LexA
Regulator locus tag: ETAE_0230
Regulog: LexA - Enterobacteriales
Regulator type: Transcription factor
Regulation mode: repressor
Size: 18 genes in 15 operons
Method: comparative genomics reconstruction; positions are relative to the first gene's start codon

Regulated operons:
Operon recA-recX
  Site: TACTGTATGAGCATACAGTA at -63 (score 5.7)
  recA (ETAE_2861): Recombinase A
  recX (ETAE_2860): regulatory protein RecX
Operon uvrD
  Site: TTCTGTATAAATCTCCAGTA at -65 (score 5)
  uvrD (ETAE_0126): ATP-dependent DNA helicase II
Operon sulA
  Site: TACTGTATAAGCATACAGTA at -115 (score 5.9)
  sulA (ETAE_1269): Cell division inhibitor sulA
Operon dinB
  Site: TGCTGTATACTCATACAGTA at -42 (score 5.6)
  dinB (ETAE_0788): DNA polymerase IV (EC 2.7.7.7)
Operon lexA-dinF
  Sites: ACCTGTATATACTCACAGCA at -47 (score 5); AACTGTATAAACGAACAGGG at -26 (score 5)
  lexA (ETAE_0230): LexA repressor
  dinF (ETAE_0231): DNA-damage-inducible SOS response protein
Operon ftsK
  Site: TCCTGTGTATGTATACAGTT at -114 (score 5.4)
  ftsK (ETAE_2199): DNA translocase FtsK
Operon ydjM
  Site: TTCTGTATATTTATACAGCA at -109 (score 5.5)
  ydjM (ETAE_1569): membrane-bound metal-dependent hydrolase
Operon recN
  Sites: TACTGTATAAAAAACCAGTT at -68 (score 5.6); TACTGGCATTAAACACAGTA at -46 (score 4.6)
  recN (ETAE_2737): DNA repair protein RecN
Operon ruvA-ruvB
  Site: GGCTGGATATTCATCCAGCC at -74 (score 4.6)
  ruvA (ETAE_1439): Holliday junction helicase subunit A
  ruvB (ETAE_1440): Holliday junction DNA helicase B
Operon uvrB
  Site: AGCTGGGTAAATATCCAGTA at -106 (score 5.2)
  uvrB (ETAE_2547): Excinuclease ABC subunit B
Operon dinI
  Site: AGCTGTATATATTTACAGTA at -42 (score 5.7)
  dinI (ETAE_2072): DNA damage-inducible protein
Operon yebG
  Site: TACTGTATATAAAAACAGTG at -31 (score 5.8)
  yebG (ETAE_1833): SOS regulon DNA damage-inducible protein
Operon ssb
  Site: AACTGAATGGATATCCAGTA at -155 (score 5.3)
  ssb (ETAE_3183): single-strand binding protein
Operon uvrA
  Site: TACTGGATATCCATTCAGTT at -92 (score 5.3)
  uvrA (ETAE_3184): excinuclease ABC subunit A
Operon rmuC
  Site: CTCTGGACATCCATACAGTT at -63 (score 4.5)
  rmuC (ETAE_0146): DNA recombination protein RmuC
